# BLOC-3
Type: complex
Organism: Homo sapiens
Identifier: SIGNOR-C253
Members: HPS1, HPS4

Targets:
- BLOC-3 (complex) up-regulates the activity of RAB32 as a guanine nucleotide exchange factor. PMID 23174301
- BLOC-3 (complex) up-regulates the activity of RAB38 as a guanine nucleotide exchange factor. PMID 23174301